# (Glc2Ac3Ac6Ac)1 (LAra2Ac4Ac)1 (LAra3Ac4Ac)1 (LRha2Ac4Ac)1 (Xyl2Ac3Ac4Ac)1
KEGG glycan G06945

[Properties]
- Mass: 1227.1
- Composition: (Glc2Ac3Ac6Ac)1 (LAra2Ac4Ac)1 (LAra3Ac4Ac)1 (LRha2Ac4Ac)1 (Xyl2Ac3Ac4Ac)1

[Cross-references]
- CCSD
- GlyTouCan: G87263YT
- JCGGDB: JCGG-STR012835
